Pancuronium
Homo sapiens, Comparative Toxicogenomics Database, MeSH D010197

Pancuronium results in decreased activity of protein:
- ACHE (PMID 24157926)

Interactions in context:
- Pancuronium inhibits the reaction [N-Methylscopolamine binds to CHRM1 protein] (PMID 9846649)
- Pancuronium inhibits the reaction [N-Methylscopolamine binds to CHRM2 protein] (PMID 9846649)
- Pancuronium inhibits the reaction [N-Methylscopolamine binds to CHRM3 protein] (PMID 9846649)
- Pancuronium inhibits the reaction [N-Methylscopolamine binds to CHRM4 protein] (PMID 9846649)
- Pancuronium inhibits the reaction [N-Methylscopolamine binds to CHRM5 protein] (PMID 9846649)
- Pancuronium inhibits the reaction [Acetylcholine results in increased activity of [CHRNA3 protein binds to CHRNB2 protein]] (PMID 16931985)
- Pancuronium inhibits the reaction [Acetylcholine results in increased activity of [CHRNA3 protein binds to CHRNB4 protein]] (PMID 16931985)
- Pancuronium inhibits the reaction [Acetylcholine results in increased activity of [CHRNA4 protein binds to CHRNB2 protein]] (PMID 16931985)
- Pancuronium inhibits the reaction [epibatidine binds to [CHRNA4 protein binds to CHRNB2 protein]] (PMID 14645658)
- Pancuronium results in decreased activity of [CHRNA4 protein binds to CHRNB2 protein] (PMID 14645658)
- Pancuronium inhibits the reaction [Acetylcholine results in increased activity of CHRNA7 protein] (PMID 16931985)

Effects on cell and tissue processes:
- Atropine inhibits the reaction [[Pancuronium co-treated with fluroxene] results in increased regulation of blood pressure], in Blood Vessels (PMID 6113039)
- [Pancuronium co-treated with fluroxene] results in increased regulation of blood pressure, in Blood Vessels (PMID 6113039)
- Alfentanil inhibits the reaction [Pancuronium promotes the reaction [Thiopental results in increased regulation of heart rate]], in Heart (PMID 1352931)
- Pancuronium promotes the reaction [Thiopental results in increased regulation of heart rate], in Heart (PMID 1352931)
- Pancuronium results in increased regulation of heart rate, in Heart (PMID 1983404, 8383933)
